A KEGG ortholog group

[Reactions catalysed]
- 3-Oxoadipate + Acetyl-CoA <=> Acetoacetate + Succinyl-CoA (R13360)

[Pathways]
- Benzoate degradation (map00362)
- Microbial metabolism in diverse environments (map01120)

[Functional classification]
- Enzymes > 2. Transferases > 2.3  Acyltransferases > 2.3.1  Transferring groups other than aminoacyl groups > 2.3.1.318  this ortholog

Name of this ortholog: 3-oxoadipate:acetyl-CoA acetyltransferase
KEGG ortholog K27848
EC: 2.3.1.318

[Cross-references]
- COG: COG3246

[References]
- Bastard K et al. Revealing the hidden functional diversity of an enzyme family. Nat Chem Biol 10:42-9 (2014) doi:10.1038/nchembio.1387
